Aspirin
Cricetulus griseus, Comparative Toxicogenomics Database, MeSH D001241

Aspirin results in increased expression of protein:
- NFKBIA (PMID 16880202)
